Pathway: L-isoleucine biosynthesis
Organism: Sulfurihydrogenibium sp. (strain YO3AOP1)

Class: Amino-acid biosynthesis

Sub-pathway: L-isoleucine from 2-oxobutanoate
Step 2 of 4: Ketol-acid reductoisomerase (NADP(+)), gene ilvC (SYO3AOP1_0228), UniProt B2V7F0, EC 1.1.1.86
  (2R)-2,3-dihydroxy-3-methylbutanoate + NADP(+) = (2S)-2-acetolactate + NADPH + H(+) [RHEA:22068]
  (2R,3R)-2,3-dihydroxy-3-methylpentanoate + NADP(+) = (S)-2-ethyl-2-hydroxy-3-oxobutanoate + NADPH + H(+) [RHEA:13493]
  Cofactors: Mg(2+)
  Function: Involved in the biosynthesis of branched-chain amino acids (BCAA). Catalyzes an alkyl-migration followed by a ketol-acid reduction of (S)-2-acetolactate (S2AL) to yield (R)-2,3-dihydroxy-isovalerate. In the isomerase reaction, S2AL is rearranged via a Mg-dependent methyl migration to produce 3-hydroxy-3-methyl-2-ketobutyrate (HMKB). In the reductase reaction, this 2-ketoacid undergoes a metal-dependent reduction by NADPH to yield (R)-2,3-dihydroxy-isovalerate.
  Evidence for the pathway: by sequence model
Step 3 of 4: Dihydroxy-acid dehydratase, gene ilvD (SYO3AOP1_1275), UniProt B2VAB3, EC 4.2.1.9
  (2R)-2,3-dihydroxy-3-methylbutanoate => 3-methyl-2-oxobutanoate + H2O [RHEA:24809]
  (2R,3R)-2,3-dihydroxy-3-methylpentanoate => (S)-3-methyl-2-oxopentanoate + H2O [RHEA:27694]
  Cofactors: [2Fe-2S] cluster, Mg(2+)
  Function: Functions in the biosynthesis of branched-chain amino acids. Catalyzes the dehydration of (2R,3R)-2,3-dihydroxy-3-methylpentanoate (2,3-dihydroxy-3-methylvalerate) into 2-oxo-3-methylpentanoate (2-oxo-3-methylvalerate) and of (2R)-2,3-dihydroxy-3-methylbutanoate (2,3-dihydroxyisovalerate) into 2-oxo-3-methylbutanoate (2-oxoisovalerate), the penultimate precursor to L-isoleucine and L-valine, respectively.
  Evidence for the pathway: by sequence model
